MNXR154202: Acetylcholine Secretion via Secretory Vesicle (ATP Driven)

Reaction: H(+) (MNXM1) [side 1] + ADP (MNXM40333) [side 1] + acetylcholine (MNXM793) [side 2] + phosphate (MNXM9) [side 1] = ATP (MNXM3) [side 1] + acetylcholine (MNXM793) [side 1] + H2O (WATER) [side 1]
Mass and charge balanced. Transport between compartments.
Compounds:
- H(+) (MNXM1; mnx:PROTON), H, charge 1, SMILES [H+]
- ADP (MNXM40333; chebi:456216), C10H12N5O10P2, charge -3, SMILES NC1=NC=NC2=C1N=CN2[C@@H]1O[C@H](COP(=O)([O-])OP(=O)([O-])[O-])[C@@H](O)[C@H]1O
- acetylcholine (MNXM793; chebi:15355), C7H16NO2, charge 1, SMILES CC(=O)OCC[N+](C)(C)C
- phosphate (MNXM9; chebi:43474), HO4P, charge -2, SMILES [H]OP(=O)([O-])[O-]
- ATP (MNXM3; chebi:30616), C10H12N5O13P3, charge -4, SMILES NC1=NC=NC2=C1N=CN2[C@@H]1O[C@H](COP(=O)([O-])OP(=O)([O-])OP(=O)([O-])[O-])[C@@H](O)[C@H]1O
- H2O (WATER; mnx:WATER), H2O, charge 0, SMILES [H]O[H]

The same reaction in each source database:
- BiGG ACHVESSEC_1 (Acetylcholine Secretion via Secretory Vesicle (ATP Driven)): ADP C10H12N5O10P2 [cytosol] + H+ [cytosol] + Phosphate [cytosol] + Acetylcholine [extracellular] = ATP C10H12N5O13P3 [cytosol] + H2O H2O [cytosol] + Acetylcholine [cytosol]
- VMH ACHVESSEC: Water [cytosol] + ATP [cytosol] + acetylcholine [cytosol] => h [cytosol] + ADP [cytosol] + hydrogenphosphate [cytosol] + acetylcholine [extracellular]
